Organism: Homo sapiens

Regulation collected from pathway and interaction resources:
NEK1 (Serine/threonine-protein kinase Nek1) acts on [this gene product] [HPRD, PhosphoPoint, SPIKE; PMID 15231747, 17145710]
Signalling regulators without a cited paper, each acts on [this gene product]: TRIM24 [PhosphoPoint]
Binding partners, no direction known: AKR1A1 [HPRD, SPIKE; PMID 15231747, 16189514]; DIS3 [HINT, HPRD; PMID 20531386, 29906447, 30047866, 11719186]; DXO [HPRD, SPIKE; PMID 15231747, 16189514]; EEF1A1 [HPRD, SPIKE; PMID 15231747, 16189514]; EXOSC1 [HINT, HPRD, IntAct, Lit-BM-17, SPIKE; PMID 11719186, 12419256, 12788944, 20531386, 25043052, 26496610, 33961781, 15231747, 16189514]; EXOSC10 [HINT, HPRD, IntAct, Lit-BM-17, SPIKE; PMID 20531386, 21255825, 26496610, 33961781, 15231747, 17145710]; EXOSC2 [HINT, HPRD, IntAct, Lit-BM-17, SPIKE; PMID 11719186, 12419256, 17174896, 17545563, 20531386, 26496610, 29906447, 30047866, 33961781, 17145710]; EXOSC3 [HINT, HPRD, IntAct, Lit-BM-17, SPIKE; PMID 20531386, 20531389, 21255825, 26496610, 33961781, 15231747, 26186194, 16189514]; EXOSC6 [HINT, HPRD; PMID 11719186, 20531386, 26496610, 33961781]; EXOSC7 [HINT, HPRD, IntAct, Lit-BM-17, SPIKE; PMID 11719186, 12419256, 17174896, 20531386, 26496610, 29906447, 30047866, 33961781, 25416956, 26186194, 16189514]; EXOSC8 [HINT, HPRD; PMID 11719186, 20531386, 26496610, 33961781]; EXOSC9 [HINT, HPRD, IntAct, Lit-BM-17, SPIKE; PMID 11719186, 12788944, 17174896, 20531386, 26496610, 29906447, 30047866, 33961781, 15231747, 30021884, 17145710]; GADD45GIP1 [HPRD, SPIKE; PMID 15231747]; GTF2IRD1 [HPRD, SPIKE; PMID 15231747, 16189514]; HNRNPD [HPRD, SPIKE; PMID 15231747, 17145710]; LRRC8D [HPRD, SPIKE; PMID 15231747, 16189514]; MPHOSPH6 [HINT, HPRD; PMID 20531386, 26496610, 28877463, 33961781, 11719186]; MPZL1 [HPRD, SPIKE; PMID 15231747, 16189514]; MTREX [HINT, HPRD; PMID 11719186, 33961781]; SKIC2 [HPRD, SPIKE; PMID 15231747, 16189514]; SMPD4 [HPRD, SPIKE; PMID 15231747]

Intercellular roles and location: intracellular

Target: EXOSC4
Identifier: Q9NPD3
Protein name: Exosome complex component RRP41